L-methionine biosynthesis via salvage pathway in Rhodopseudomonas palustris (strain ATCC BAA-98 / CGA009)

Class: Amino-acid biosynthesis

Sub-pathway: L-methionine from S-methyl-5-thio-alpha-D-ribose 1-phosphate
Step 5 of 6: Acireductone dioxygenase, gene mtnD (RPA2352), UniProt Q6N7A6, EC 1.13.11.54, 1.13.11.53
  1,2-dihydroxy-5-(methylsulfanyl)pent-1-en-3-one + O2 = 3-(methylsulfanyl)propanoate + CO + formate + 2 H(+) [RHEA:14161]
  1,2-dihydroxy-5-(methylsulfanyl)pent-1-en-3-one + O2 = 4-methylsulfanyl-2-oxobutanoate + formate + 2 H(+) [RHEA:24504]
  Cofactors: Fe(2+), Ni(2+)
  Evidence for the pathway: by sequence model
